(S)-Autumnaline (cpd16514) in ModelSEED biochemistry

formula C21H28NO5, charge 1, mass 373.0; SMILES COc1cc2c(cc1O)[C@H](CCc1cc(O)c(OC)c(OC)c1)[NH+](C)CC2; InChIKey GZUNPCNPOLOTLX-INIZCTEOSA-O

Synonyms: Autumnaline

KEGG C16707; MetaCyc CPD-9790

Consumed in:
- (S)-Autumnaline => Dopamine + 4-hydroxydihydrocinnamaldehyde (rxn12093)
- (S)-Autumnaline <=> 2 H+ + Isoandrocymbine (rxn12094)
- (S)-Autumnaline <=> 2 H+ + Floramultine (rxn12100)
- NADPH + (S)-Autumnaline => NADP + 3 H+ + (S)-isoandrocymbine (rxn25449)
- NADPH + O2 + H+ + (S)-Autumnaline => 2 H2O + NADP + (S)-isoandrocymbine (rxn46918)
- O2 + (S)-Autumnaline + Reduced flavin <=> 2 H2O + H+ + Flavin + (S)-isoandrocymbine (rxn60305)